MNXR196612: RXN-11397.c

Reaction: diphosphate + 8-oxo-GMP + 2 H(+) = 8-oxo-GTP + H2O
Mass and charge balanced.
EC numbers: 3.6.1.-

The same reaction in each source database:
- ModelSEED rxn21780 (RXN-11397.c): H2O + 8-oxo-GTP = PPi + H+ + 8-oxo-GMP
